MNXR174539: Mg2+-ATPase

Reaction: H(+) (MNXM1) [side 1] + ADP (MNXM40333) [side 1] + 1-alpha-linolenoyl-2-(3E)-hexadecenoyl-phosphatidylglycerol (MNXM9576) [side 2] + phosphate (MNXM9) [side 1] = ATP (MNXM3) [side 1] + 1-alpha-linolenoyl-2-(3E)-hexadecenoyl-phosphatidylglycerol (MNXM9576) [side 1] + H2O (WATER) [side 1]
Mass and charge balanced. Transport between compartments.
Compounds:
- H(+) (MNXM1; mnx:PROTON), H, charge 1, SMILES [H+]
- ADP (MNXM40333; chebi:456216), C10H12N5O10P2, charge -3, SMILES NC1=NC=NC2=C1N=CN2[C@@H]1O[C@H](COP(=O)([O-])OP(=O)([O-])[O-])[C@@H](O)[C@H]1O
- 1-alpha-linolenoyl-2-(3E)-hexadecenoyl-phosphatidylglycerol (MNXM9576; metacycM:CPD-2186), C40H70O10P, charge -1, SMILES CC/C=C\C/C=C\C/C=C\CCCCCCCC(=O)OC[C@H](COP(=O)([O-])OC[C@@H](O)CO)OC(=O)C/C=C/CCCCCCCCCCCC
- phosphate (MNXM9; chebi:43474), HO4P, charge -2, SMILES [H]OP(=O)([O-])[O-]
- ATP (MNXM3; chebi:30616), C10H12N5O13P3, charge -4, SMILES NC1=NC=NC2=C1N=CN2[C@@H]1O[C@H](COP(=O)([O-])OP(=O)([O-])OP(=O)([O-])[O-])[C@@H](O)[C@H]1O
- H2O (WATER; mnx:WATER), H2O, charge 0, SMILES [H]O[H]
EC numbers: 3.6.3.1 (Transferred entry: 7.6.2.1)

The same reaction in each source database:
- ModelSEED rxn18212 (Mg2+-ATPase; 3.6.3.1-RXN.ce.metaexp.CPD-2186_CPD-2186; ATP phosphohydrolase (phospholipid-flipping); aminophospholipid-transporting ATPase; flippase; phospholipid-translocating ATPase): H2O [inside] + ATP [inside] + 1-(9Z,12Z,15Z-octadecatrienoyl)-2-(3E-hexadecenoyl)-sn-glycero-3-phospho-(1'-sn-glycerol) [inside] = ADP [inside] + Phosphate [inside] + H+ [inside] + 1-(9Z,12Z,15Z-octadecatrienoyl)-2-(3E-hexadecenoyl)-sn-glycero-3-phospho-(1'-sn-glycerol) [outside]
